MNXR202881: 3-O-beta-D-glucopyranosyl-beta-D-glucuronide phosphorylase

Reaction: a beta-D-glucuronoside + alpha-D-glucose 1-phosphate = a 3-O-beta-D-glucosyl-beta-D-glucuronoside + phosphate
Not balanced or not checked.
EC numbers: 2.4.1.392 (3-O-beta-D-glucopyranosyl-beta-D-glucuronide phosphorylase)

The same reaction in each source database:
- Rhea 78699: a 3-O-beta-D-glucosyl-beta-D-glucuronoside + phosphate = a beta-D-glucuronoside + alpha-D-glucose 1-phosphate
